anaphase-promoting complex subunit 11
KEGG ortholog K03358
Symbol: APC11, ANAPC11

[Pathways]
- Cell cycle (map04110)
- Cell cycle - yeast (map04111)
- Meiosis - yeast (map04113)
- Oocyte meiosis (map04114)
- Ubiquitin mediated proteolysis (map04120)
- Progesterone-mediated oocyte maturation (map04914)
- Human T-cell leukemia virus 1 infection (map05166)

[Functional classification]
- KEGG Orthology (KO) > Brite Hierarchies > Protein families: genetic information processing > Ubiquitin system
- KEGG Orthology (KO) > Brite Hierarchies > Protein families: genetic information processing > Chromosome and associated proteins
- Ubiquitin system > Ubiquitin ligases (E3) > Multi subunit type E3 > APC/C > Ring finger protein
- Chromosome and associated proteins > Eukaryotic type > Sister chromatid separation proteins > APC/C complex

[Genes in model organisms]
- Homo sapiens (human): ANAPC11
- Mus musculus (house mouse): Anapc11
- Drosophila melanogaster (fruit fly): lmgA
- Caenorhabditis elegans (nematode): apc-11
- Saccharomyces cerevisiae (budding yeast): APC11
- Arabidopsis thaliana (thale cress): APC11
- Rattus norvegicus (rat): Anapc11
- Danio rerio (zebrafish): anapc11
- Schizosaccharomyces pombe (fission yeast): apc11
- Oryza sativa japonica (Japanese rice): 4332583, 9272104

[Cross-references]
- COG: COG5194

[References]
- Chan AH et al. Molecular cloning and characterization of a RING-H2 finger protein, ANAPC11, the human homolog of yeast Apc11p. J Cell Biochem 83:249-58 (2001) doi:10.1002/jcb.1217
